Text mining of the figure suggests these Homo sapiens genes: NELFCD, TNF, IL6, ETV3, CELA2A, PCNT, PLEC, MROS, HIF1A, SETD2, ARNT, SLC39A2, PRKAA1, PRKAA2, PRKAB1, PRKAB2, PRKAG1, PRKAG2, PRKAG3, GABPA, NFE2L2

Caption: The intricate iron uptake system, often referred to as iron uptake system engages in a competitive struggle against nematodes, which are small, elongated worms, as they vie for resources with bacteria present in the environment. In nematodes, DAF-16 modulates transcription, boosting immunity against stress caused by pathogens and their byproducts. Mammalian Nrf2 is essential for regulating innate immune responses in alveolar and bronchial epithelial cells. Despite the presence of PMK-1 phosphorylation sites on DAF-16, there is minimal overlap in the immune-related gene expressions regulated by PMK-1 and DAF-16, as well as PMK-1, suggesting distinct target effectors (1, 9). The p38 MAPK pathway plays a key role in the increased lifespan seen in daf-2 mutants. When nematodes begin their defense mechanisms against pathogens, P. aeruginosa has already established itself in the intestines, disrupting vital cellular processes such as translation and mitochondrial function (2, 3). The key sign of infection is ExoA toxicity, which displays common traits in mammals and nematodes (4). The inhibition of translation by ExoA promotes ZIP-2 expression via translational reduction. The unique and specific characteristics of the ZIP-2 transcriptional pathway have effectively enabled the coevolution of a highly accurate neuronal upregulation, which is crucial for the rapid behavioral avoidance response, in addition to a ZIP-2-dependent antimicrobial reaction that is initiated by the ASJ chemosensory system’s recognition of 1-undecene produced by the PA14 strain (5, 6, 7). In reaction to the harmful impact caused by the pyoverdines secreted by P. aeruginosa, there is a notable upregulation of the ESRE network, indicating its heightened activity in the presence of such damage. The increase relies on the transcriptional control of ZIP-2 and various bZIP factors. Monitoring mitochondrial equilibrium is the main function of the ESRE network, which does not engage in direct mediation of antimicrobial effects (8). This figure was generated using BioRender software version 04
Paper: Behavioral Cooperation or Conflict of Human Intestinal Roundworms and Microbiomes: A Bio-Activity Perspective. Meisam Khazaei, et al. Cells. 2025 Apr;14(7). PMC11988915, F4
Pathway figure: Intricate iron uptake system, often referred to as iron uptake system engages in a competitive struggle against nematodes, which are small, elongated worms, as they vie for resources with bacteria present in the environment
